Lsm6 (MGI:MGI:1925901)
Organism: Mus musculus
Type: Gene Ontology causal activity model

Annotated activities:
- Lsm6 acts causally upstream of or within mRNA catabolic process [sequence orthology: GO_REF:0000008]
- Lsm6 has protein heterodimerization activity [sequence orthology: GO_REF:0000008]
Other statements:
- Lsm6 (located in cytoplasm) [sequence orthology: GO_REF:0000008]